A KEGG ortholog group

Pathways
EGFR tyrosine kinase inhibitor resistance (map01521)
Endocrine resistance (map01522)
MAPK signaling pathway (map04010)
ErbB signaling pathway (map04012)
MAPK signaling pathway - fly (map04013)
Ras signaling pathway (map04014)
Chemokine signaling pathway (map04062)
FoxO signaling pathway (map04068)
Phospholipase D signaling pathway (map04072)
mTOR signaling pathway (map04150)
PI3K-Akt signaling pathway (map04151)
Dorso-ventral axis formation (map04320)
Osteoclast differentiation (map04380)
Focal adhesion (map04510)
IgSF CAM signaling (map04517)
Gap junction (map04540)
Signaling pathways regulating pluripotency of stem cells (map04550)
JAK-STAT signaling pathway (map04630)
Natural killer cell mediated cytotoxicity (map04650)
T cell receptor signaling pathway (map04660)
B cell receptor signaling pathway (map04662)
Fc epsilon RI signaling pathway (map04664)
Thermogenesis (map04714)
Neurotrophin signaling pathway (map04722)
Insulin signaling pathway (map04910)
GnRH signaling pathway (map04912)
Estrogen signaling pathway (map04915)
Prolactin signaling pathway (map04917)
Relaxin signaling pathway (map04926)
Growth hormone synthesis, secretion and action (map04935)
Alcoholism (map05034)
Hepatitis C (map05160)
Hepatitis B (map05161)
Human cytomegalovirus infection (map05163)
Human papillomavirus infection (map05165)
Pathways in cancer (map05200)
Viral carcinogenesis (map05203)
Proteoglycans in cancer (map05205)
MicroRNAs in cancer (map05206)
Chemical carcinogenesis - receptor activation (map05207)
Chemical carcinogenesis - reactive oxygen species (map05208)
Colorectal cancer (map05210)
Renal cell carcinoma (map05211)
Endometrial cancer (map05213)
Glioma (map05214)
Prostate cancer (map05215)
Chronic myeloid leukemia (map05220)
Acute myeloid leukemia (map05221)
Non-small cell lung cancer (map05223)
Breast cancer (map05224)
Hepatocellular carcinoma (map05225)
Gastric cancer (map05226)
Choline metabolism in cancer (map05231)

Functional classification
KEGG Orthology (KO) > Brite Hierarchies > Protein families: genetic information processing > Membrane trafficking
Membrane trafficking > Endocytosis > Clathrin-mediated endocytosis > Receptor tyrosine kinase (RTK) adaptor proteins

Name of this ortholog: growth factor receptor-bound protein 2
KEGG ortholog K04364
Symbol: GRB2

Genes in model organisms
Homo sapiens (human): GRB2
Mus musculus (house mouse): Grb2
Drosophila melanogaster (fruit fly): drk
Caenorhabditis elegans (nematode): sem-5
Rattus norvegicus (rat): Grb2
Danio rerio (zebrafish): grb2b, grb2a

Cross-references
GO: 0005070 0005154

References
Suen KL et al. Molecular cloning of the mouse grb2 gene: differential interaction of the Grb2 adaptor protein with epidermal growth factor and nerve growth factor receptors. Mol Cell Biol 13:5500-12 (1993) PMID:7689150
